MNXR162522: 3 hydroxyacyl Coa dehydratase 3R 3 hydroxyphenylheptanoyl CoA

Reaction: 3 Hydroxyphenylheptanoyl CoA (MNXM1092456) = Phenyl hepta 2 enoyl CoA (MNXM1093996) + H2O (WATER)
Not balanced or not checked.
Compounds:
- 3 Hydroxyphenylheptanoyl CoA (MNXM1092456; biggM:R_3hphpcoa)
- Phenyl hepta 2 enoyl CoA (MNXM1093996; biggM:php2coa)
- H2O (WATER; mnx:WATER), H2O, charge 0, SMILES [H]O[H]

The same reaction in each source database:
- BiGG RECOAH14 (3 hydroxyacyl Coa dehydratase 3R 3 hydroxyphenylheptanoyl CoA): H2O H2O + Phenyl hepta 2 enoyl CoA = 3 Hydroxyphenylheptanoyl CoA
